MNXR186448: reaction in the MetaNetX namespace

Reaction: UDP + C-glucosyl-2-hydroxyflavanone + 2 H(+) = UDP-alpha-D-glucose + 2,5,7-trihydroxy-2-(4-hydroxyphenyl)-2,3-dihydro-4H-chromen-4-one
Mass and charge balanced.
Compounds:
- UDP (MNXM1102128; chebi:58223), C9H11N2O12P2, charge -3, SMILES O=C1C=CN([C@@H]2O[C@H](COP(=O)([O-])OP(=O)([O-])[O-])[C@@H](O)[C@H]2O)C(=O)N1
- C-glucosyl-2-hydroxyflavanone (MNXM1364794; seedM:cpd23517), C21H21O11, charge -1, SMILES O=C(C=C([O-])C1=CC=C(O)C=C1)C1=C(O)C=C(O)C([C@@H]2O[C@H](CO)[C@@H](O)[C@H](O)[C@H]2O)=C1O
- H(+) (MNXM1; mnx:PROTON), H, charge 1, SMILES [H+]
- UDP-alpha-D-glucose (MNXM1364019; chebi:58885), C15H22N2O17P2, charge -2, SMILES O=C1C=CN([C@@H]2O[C@H](COP(=O)([O-])OP(=O)([O-])O[C@H]3O[C@H](CO)[C@@H](O)[C@H](O)[C@H]3O)[C@@H](O)[C@H]2O)C(=O)N1
- 2,5,7-trihydroxy-2-(4-hydroxyphenyl)-2,3-dihydro-4H-chromen-4-one (MNXM14266; chebi:142230), C15H12O6, charge 0, SMILES O=C1CC(O)(C2=CC=C(O)C=C2)OC2=C1C(O)=CC(O)=C2

The same reaction in each source database:
- ModelSEED rxn45701: UDP-glucose + 2-hydroxynaringenin = UDP + C-glucosyl-2-hydroxyflavanone
